Organism: Brachyspira hyodysenteriae (strain ATCC 49526 / WA1)

Member: Glycerol-3-phosphate dehydrogenase [NAD(P)+], gene gpsA (BHWA1_00500), UniProt C0QYQ8, EC 1.1.1.94
  dihydroxyacetone phosphate + NADH + H(+) => sn-glycerol 3-phosphate + NAD(+) [RHEA:11092]
  dihydroxyacetone phosphate + NADPH + H(+) => sn-glycerol 3-phosphate + NADP(+) [RHEA:11096]
  Location: Cytoplasm
  Evidence for the pathway: by sequence model

Pathway: glycerophospholipid metabolism (membrane lipid metabolism) in Brachyspira hyodysenteriae (strain ATCC 49526 / WA1).
